# SCO5071 regulon

Organism: Streptomyces coelicolor A3(2)
Source: Abasy Atlas

Targets (6):
- SCO5074, dehydratase: weak evidence
- SCO5075, oxidoreductase: weak evidence
- SCO5076, integral membrane protein: weak evidence
- SCO5077, hypothetical protein: weak evidence
- SCO5072, hydroxylacyl-CoA dehydrogenase: weak evidence
- SCO5073, oxidoreductase: weak evidence
